# Dol-P-Glc:Glc(2)Man(9)GlcNAc(2)-PP-Dol alpha-1,2-glucosyltransferase (DIE2, UniProt P50076)

Organism: Saccharomyces cerevisiae S288C
EC: 2.4.1.256

## Reactions catalysed
(Glucosyl)2(mannosyl)9-(N-acetylglucosaminyl)2-diphosphodolichol + Dolichyl b-D-glucosyl phosphate => Hydrogen Ion + Dolichol phosphate + (glucosyl)3(mannosyl)9-(N-acetylglucosaminyl)2-diphosphodolichol 	

## Function
Adds the third glucose residue to the lipid-linked oligosaccharide precursor for N-linked glycosylation. Transfers glucose from dolichyl phosphate glucose (Dol-P-Glc) onto the lipid-linked oligosaccharide Glc(2)Man(9)GlcNAc(2)-PP-Dol.